Caption: Cu at synapse and redox signaling. (a) After activation of NMDAR, Cu is released at the synapse through the secretory pathway. Several Cu binding proteins are present in the synaptic cleft, including PrPC, APP, Aβ peptides, and NKB. (b) The Cu-PrPC interaction is particularly important for the modulation of NMDAR activity via S-nitros(yl)ation. In turn, NO production is dependent on the activation of NMDAR and its interaction with nNOS through the PSD-95. (c) While NKB can assist Cu uptake into astrocytes, Cu distribution among Cu-binding proteins at the synapse likely depends on their relative concentration and affinities for Cu. (d) On the contrary, α-synuclein is an important presynaptic Cu-binding protein found in neurons; it is an IDP that can interact with membranes when it acquires α-helix structure at N-terminal region. Interestingly, Cu+ binding to the N-Terminal of α-synuclein enhances its α-helical conformation. Aβ, amyloid beta; APP, amyloid precursor protein; Cu+, cuprous ion; IDP, intrinsically disordered protein; NKB, neurokinin B; NMDAR, glutamate/N-methyl-d-aspartate receptor; nNOS, neural nitric oxide synthetase; PrPC, cellular prion protein; PSD-95, postsynaptic density protein 95.
Paper: Neurotoxicity Linked to Dysfunctional Metal Ion Homeostasis and Xenobiotic Metal Exposure: Redox Signaling and Oxidative Stress. Carla Garza-Lombó, et al. Antioxid Redox Signal. 2018 Jun 20;28(18):1669-1703. PMC5962337, F2
Pathway figure: Neurotoxicity Linked to Dysfunctional Metal Ion Homeostasis and Xenobiotic Metal Exposure: Redox Signaling and Oxidative Stress
